Possible Homo sapiens genes, matched automatically to the figure's text: WNT5A, HDAC7, APC, PTEN, BAD, MDM2, STAT3

Caption: The correlation of HDAC7 and three signaling pathways. (A) The schematic demonstrates the correlation of HDAC7 and Wnt/β-catenin signaling pathway. HDAC7 facilitates β-catenin redistribution to the nucleus by deacetylating β-catenin and inhibiting its phosphorylation, which results in that the nuclear accumulation of β-catenin binds to TCF/LEF to activate related gene expression. Wnt5A promotes the expression of HDAC7 and exerts synergistic effects on the activation of Wnt/β-catenin pathway. (B) The schematic shows the correlation of HDAC7 and PI3K/AKT signaling pathway. HDAC7 can directly promote the expression of PI3K and AKT proteins and decrease the expression of PTEN the repressor of the PI3K/AKT signaling pathway to trigger the activation of the signaling transduction. (C) The schematic shows the correlation of HDAC7 and JAK/STAT3 signaling pathway. HDAC7 inhibits phosphorylation of STAT3 by deacetylating STAT3 and downregulating the expression of the protein kinase JAK1 to repress the activation of the signaling pathway
Paper: HDAC7: a promising target in cancer. Cui Liu, et al. Front Oncol. 2024;14(NA). PMC10939994, F2
Pathway figure: Correlation of HDAC7 and three signaling pathways
